Lidocaine
KEGG compound C07073

Properties:
  Formula: C14H22N2O
  Exact mass: 234.1732
  Mol weight: 234.34

Reactions:
  Lidocaine <=> Monoethylglycinexylidide (R08293, EC 1.14.14.1, 1.14.14.-)
  Lidocaine + NADPH + Oxygen + H+ <=> 3-Hydroxylidocaine + NADP+ + H2O (R08294, EC 1.14.14.1, 1.14.14.-)
  Lidocaine + H2O <=> 2,6-Dimethylaniline + N,N-Diethylglycine (R08300, EC 3.1.1.1)

Pathways:
  Drug metabolism - cytochrome P450 (map00982)

Comment:
  Same as: D00358

Cross-references:
  CAS: 137-58-6
  PubChem: 9284
  ChEBI: 6456
  PDB-CCD: LQZ[PDBj]
  J-GLOBAL: J5.631F
